Organism: Homo sapiens

Regulation collected from pathway and interaction resources:
Signalling regulators without a cited paper, each inhibits [this gene product]: SNCA [Wang]
AR (Androgen receptor) regulates transcription of [this gene product] [HTRIdb; PMID 20610535]
ESR1 (Estrogen receptor) regulates transcription of [this gene product] [HTRIdb; PMID 18414489]
YY1 (Transcriptional repressor protein YY1) represses transcription of [this gene product] [ENCODE-proximal, HOCOMOCO, JASPAR, ORegAnno, DoRothEA confidence A; PMID 22951020]
Small molecules without a cited paper, each acts on [this gene product]: 11556711, 25183872, 387447 [CancerDrugsDB]
Binding partners, no direction known: PAAF1 [SPIKE, Wang; PMID 17145710, 17353931]; PSMA1 [Macrophage, Wang; PMID 15653075, 9620878, 9741626]; PSMA2 [Macrophage, Wang; PMID 15653075, 9620878, 9741626]; PSMA3 [Macrophage, Wang; PMID 15653075, 9620878, 9741626]; PSMA4 [Macrophage, Wang; PMID 15653075, 9620878, 9741626]; PSMA5 [Macrophage, Wang; PMID 15653075, 9620878, 9741626]; PSMA6 [Macrophage, Wang; PMID 15653075, 9620878, 9741626]; PSMA7 [Macrophage, Wang; PMID 15653075, 9620878, 9741626]; PSMB1 [Macrophage, Wang; PMID 9620878, 9741626]; PSMB10 [Macrophage, Wang; PMID 15653075]; PSMB2 [Macrophage, Wang; PMID 9620878, 9741626]; PSMB3 [Macrophage, Wang; PMID 15653075, 9620878, 9741626]; PSMB4 [Macrophage, Wang; PMID 15653075, 9620878, 9741626]; PSMB5 [Macrophage, Wang; PMID 9620878, 9741626]; PSMB6 [Macrophage, Wang; PMID 15653075, 9620878, 9741626]; PSMB7 [Macrophage, Wang; PMID 15653075, 9620878, 9741626]; PSMB8 [Macrophage, Wang; PMID 15653075, 9620878, 9741626]; PSMB9 [Macrophage, Wang; PMID 15653075]; PSMC1 [Macrophage, Wang; PMID 9476896]; PSMC2 [Macrophage, Wang; PMID 9476896]; PSMC3 [Macrophage, Wang; PMID 9476896]; PSMC4 [HINT, Macrophage, Wang; PMID 27428775, 27791164, 29636472, 30479383, 32783951, 33961781, 35271311, 35477760, 35858375, 9476896]; PSMC5 [HINT, Macrophage, Wang; PMID 27428775, 27791164, 29636472, 30479383, 32783951, 33961781, 35477760, 9476896]; PSMC6 [Macrophage, Wang; PMID 9476896]; PSMD1 [HINT, Macrophage, Wang; PMID 27342858, 27428775, 27791164, 28292943, 29636472, 30479383, 32783951, 35477760, 35858375, 9476896]; PSMD10 [HINT, Wang; PMID 33961781, 35271311]; PSMD11 [Macrophage, Wang; PMID 9476896]; PSMD12 [HINT, Wang; PMID 28292943, 33961781]; PSMD13 [HINT, Macrophage, SPIKE, Wang; PMID 17353931, 27342858, 27428775, 27791164, 28292943, 29636472, 30479383, 32783951, 33961781, 35477760, 35858375, 9476896]; PSMD14 [HINT, Wang; PMID 19615732, 26496610, 27342858, 27428775, 27791164, 28292943, 28541292, 29636472, 30479383, 32783951, 35477760, 35858375]
Binding partners, no direction known: PSMD2 [Macrophage, Wang; PMID 9476896]; PSMD3 [HINT, Macrophage, Wang; PMID 27342858, 27428775, 27791164, 28292943, 28541292, 29636472, 30479383, 32783951, 33961781, 35477760, 35858375, 9476896]; PSMD4 [HINT, Macrophage, SPIKE, Wang; PMID 16990800, 20542005, 22906049, 33961781, 9476896]; PSMD5 [HINT, Macrophage, Wang; PMID 19490896, 33961781, 9476896]; PSMD6 [Macrophage, SPIKE, Wang; PMID 9476896, 17145710, 17353931]; PSMD7 [HINT, Macrophage, Wang; PMID 19615732, 27342858, 27428775, 27791164, 28292943, 29636472, 30479383, 32783951, 33961781, 35477760, 35858375, 9476896]; SEM1 [HINT, Wang; PMID 30479383]; SEM1 [HINT, Wang; PMID 30479383]; SMAD2 [HPRD, SPIKE; PMID 15231748]; SMAD9 [HPRD, SPIKE; PMID 15231748, 16189514]; UCHL5 [HINT, HPRD, Lit-BM-17, SPIKE, Wang; PMID 11163772, 18922472, 19490896, 19615732, 33961781, 26186194, 16189514]

Intercellular roles and location: intracellular

Target: PSMD8
Identifier: P48556
Protein name: 26S proteasome non-ATPase regulatory subunit 8